triadimefon
Pelophylax nigromaculatus, Comparative Toxicogenomics Database, MeSH C032910

Triadimefon results in increased expression of mRNA:
- DIO2.L, DIO3, MMP2, SHH, THIBZ, THRB, TRH, TSHB.S (PMID 29554609)

Triadimefon metabolite results in increased expression of mRNA:
- DIO2.L, DIO3, SHH, THIBZ, TRH, TSHB.S (PMID 29554609)

Triadimefon metabolite results in increased activity of protein:
- CAT (PMID 29554609)

Triadimefon results in increased activity of protein:
- CAT (PMID 29554609)

Effects on cell and tissue processes:
- triadimefon metabolite results in increased glutathione peroxidase activity, in Body Regions (PMID 29554609)
- triadimefon results in increased glutathione peroxidase activity, in Body Regions (PMID 29554609)
- triadimefon metabolite results in increased glutathione transferase activity, in Body Regions (PMID 29554609)
- triadimefon results in increased glutathione transferase activity, in Body Regions (PMID 29554609)
- triadimefon metabolite results in increased lipid catabolic process, in Body Regions (PMID 29554609)
- triadimefon results in increased lipid catabolic process, in Body Regions (PMID 29554609)
- triadimefon metabolite results in increased superoxide dismutase activity, in Body Regions (PMID 29554609)
- triadimefon results in increased superoxide dismutase activity, in Body Regions (PMID 29554609)
